Haecon_GEMv05: Peptide metabolism
Organism: Haemonchus contortus
242 reactions.

1. Metabolism (Formation/Degradation) of AlaArgCys
   2 H2O + Alanyl-Arginyl-Cysteine <-> alanine + arginine + cysteine  (cytosol)

2. Metabolism (Formation/Degradation) of AlaArgGly
   2 H2O + Alanyl-Arginyl-Glycine <-> alanine + arginine + glycine  (cytosol)

3. Metabolism (Formation/Degradation) of AlaAsnLeu
   2 H2O + Alanyl-Asparaginyl-Leucine <-> alanine + asparagine + leucine  (cytosol)

4. Metabolism (Formation/Degradation) of AlaGlyLys
   2 H2O + Alanyl-Glycyl-Lysine <-> alanine + glycine + lysine  (cytosol)

5. Metabolism (Formation/Degradation) of AlaHisAla
   2 H2O + Alanyl-Histidyl-Alanine <-> 2 alanine + histidine  (cytosol)

6. Metabolism (Formation/Degradation) of AlaLysThr
   2 H2O + Alanyl-Lysine-Threonine <-> alanine + lysine + threonine  (cytosol)

7. Metabolism (Formation/Degradation) of ArgAlaPhe
   2 H2O + Arginyl-Alanine-Phenylalanine <-> alanine + arginine + phenylalanine  (cytosol)

8. Metabolism (Formation/Degradation) of ArgAlaThr
   2 H2O + Arginyl-Alanyl-Threonine <-> alanine + arginine + threonine  (cytosol)

9. Metabolism (Formation/Degradation) of AspAlaArg
   2 H2O + Asparaginyl-Alanyl-Arginine <-> alanine + arginine + aspartate  (cytosol)

10. Metabolism (Formation/Degradation) of GluTrpAla
   2 H2O + Glutamyl-Tryptophanyl-Alanine <-> alanine + glutamate + tryptophan  (cytosol)

11. Metabolism (Formation/Degradation) of HisGlnAla
   2 H2O + Histidyl-Glutaminyl-Alanine <-> alanine + glutamine + histidine  (cytosol)

12. Metabolism (Formation/Degradation) of HisLysAla
   2 H2O + Histidyl-Lysyl-Alanine <-> alanine + histidine + lysine  (cytosol)

13. Metabolism (Formation/Degradation) of LeuAlaArg
   2 H2O + Leucyl-Alanyl-Arginine <-> alanine + arginine + leucine  (cytosol)

14. Metabolism (Formation/Degradation) of PheLysAla
   2 H2O + Phenylalanyl-Lysyl-Alanine <-> alanine + lysine + phenylalanine  (cytosol)

15. Metabolism (Formation/Degradation) of SerArgAla
   2 H2O + Seryl-Arginyl-Alanine <-> alanine + arginine + serine  (cytosol)

16. Metabolism (Formation/Degradation) of TrpAlaPro
   2 H2O + Tryptophanyl-Alanyl-Proline <-> alanine + proline + tryptophan  (cytosol)

17. Metabolism (Formation/Degradation) of TrpArgAla
   2 H2O + Tryptophanyl-Arginyl-Alanine <-> alanine + arginine + tryptophan  (cytosol)

18. Metabolism (Formation/Degradation) of TyrAla
   H2O + Tyrosyl-Alanine <-> alanine + tyrosine  (cytosol)

19. Metabolism (Formation/Degradation) of TyrAlaPhe
   2 H2O + Tyrosyl-Alaninyl-Phenylalanine <-> alanine + phenylalanine + tyrosine  (cytosol)

20. Metabolism (Formation/Degradation) of ArgLeuPhe
   2 H2O + Arginyl-Leucyl-Phenylalanine <-> arginine + leucine + phenylalanine  (cytosol)

21. Metabolism (Formation/Degradation) of ArgAlaAla
   arginine + D-alanyl-D-alanine <-> H2O + Arginyl-Alanyl-Alanine  (cytosol)

22. Metabolism (Formation/Degradation) of ArgArg
   H2O + Arginyl-Arginine <-> 2 arginine  (cytosol)

23. Metabolism (Formation/Degradation) of ArgArgLys
   2 H2O + Arginyl-Arginyl-Lysine <-> 2 arginine + lysine  (cytosol)

24. Metabolism (Formation/Degradation) of ArgArgMet
   2 H2O + Arginyl-Arginyl-Metheonine <-> 2 arginine + methionine  (cytosol)

25. Metabolism (Formation/Degradation) of ArgCysGly
   2 H2O + Arginyl-Cystinyl-Glycine <-> arginine + cysteine + glycine  (cytosol)

26. Metabolism (Formation/Degradation) of ArgCysSer
   2 H2O + Arginyl-Cystinyl-Serine <-> arginine + cysteine + serine  (cytosol)

27. Metabolism (Formation/Degradation) of ArgGluGlu
   2 H2O + Arginyl-Glutamyl-Glutamate <-> arginine + 2 glutamate  (cytosol)

28. Metabolism (Formation/Degradation) of ArgGluPro
   2 H2O + Arginyl-Glutamyl-Proline <-> arginine + glutamate + proline  (cytosol)

29. Metabolism (Formation/Degradation) of ArgGlyGly
   arginine + Glycyl-Glycine <-> H2O + Arginyl-Glycyl-Glycine  (cytosol)

30. Metabolism (Formation/Degradation) of ArgHisThr
   2 H2O + Arginyl-Histidyl-Threonine <-> arginine + histidine + threonine  (cytosol)

31. Metabolism (Formation/Degradation) of ArgLysAsp
   2 H2O + Arginyl-Lysyl-Aspartate <-> arginine + aspartate + lysine  (cytosol)

32. Metabolism (Formation/Degradation) of ArgPheArg
   2 H2O + Arginyl-Phenylalanine-Arginine <-> 2 arginine + phenylalanine  (cytosol)

33. Metabolism (Formation/Degradation) of ArgProMet
   2 H2O + Arginyl-Prolyl-Methionine <-> arginine + methionine + proline  (cytosol)

34. Metabolism (Formation/Degradation) of ArgProThr
   2 H2O + Arginyl-Prolyl-Threonine <-> arginine + proline + threonine  (cytosol)

35. Metabolism (Formation/Degradation) of ArgSerSer
   2 H2O + Arginyl-Seryl-Serine <-> arginine + 2 serine  (cytosol)

36. Metabolism (Formation/Degradation) of ArgTyrVal
   2 H2O + Arginyl-Tyrosyl-Valine <-> arginine + tyrosine + valine  (cytosol)

37. Metabolism (Formation/Degradation) of ArgValCys
   2 H2O + Arginyl-Valyl-Cysteine <-> arginine + cysteine + valine  (cytosol)

38. Metabolism (Formation/Degradation) of ArgValTrp
   2 H2O + Arginyl-Valyl-Tryptophan <-> arginine + tryptophan + valine  (cytosol)

39. Metabolism (Formation/Degradation) of AsnAsnArg
   2 H2O + Asparaginyl-Asparaginyl-Arginine <-> arginine + 2 asparagine  (cytosol)

40. Metabolism (Formation/Degradation) of GluArgLeu
   2 H2O + Glutaminyl-Arginyl-Leucine <-> arginine + glutamate + leucine  (cytosol)

41. Metabolism (Formation/Degradation) of HisArgCys
   2 H2O + Histidyl-Arginyl-Cysteine <-> arginine + cysteine + histidine  (cytosol)

42. Metabolism (Formation/Degradation) of HisArgSer
   2 H2O + Histidyl-Arginyl-Serine <-> arginine + histidine + serine  (cytosol)

43. Metabolism (Formation/Degradation) of HisPheArg
   2 H2O + Histidyl-Phenylalanyl-Arginine <-> arginine + histidine + phenylalanine  (cytosol)

44. Metabolism (Formation/Degradation) of IleArgIle
   2 H2O + Isoleucyl-Arginyl-Isoleucine <-> arginine + 2 isoleucine  (cytosol)

45. Metabolism (Formation/Degradation) of IleGlyArg
   2 H2O + Isolecyl-Glycyl-Arginine <-> arginine + glycine + isoleucine  (cytosol)

46. Metabolism (Formation/Degradation) of IleSerArg
   2 H2O + Isolecyl-Seryl-Arginine <-> arginine + isoleucine + serine  (cytosol)

47. Metabolism (Formation/Degradation) of LeuProArg
   2 H2O + Leucyl-Prolyl-Arginine <-> arginine + leucine + proline  (cytosol)

48. Metabolism (Formation/Degradation) of LeuTrpArg
   2 H2O + Leucyl-Tryptophanyl-Arginine <-> arginine + leucine + tryptophan  (cytosol)

49. Metabolism (Formation/Degradation) of LysArgLeu
   H+ + 2 H2O + Lysyl-Arginyl-Leucine <-> arginine + leucine + lysine  (cytosol)

50. Metabolism (Formation/Degradation) of LysTrpArg
   2 H2O + Lysyl-Tryptophanyl-Arginine <-> arginine + lysine + tryptophan  (cytosol)

51. Metabolism (Formation/Degradation) of MetArgLeu
   2 H2O + Methionyl-Arginyl-Leucine <-> arginine + leucine + methionine  (cytosol)

52. Metabolism (Formation/Degradation) of MetGlyArg
   2 H2O + Methionyl-Glycyl-Arginine <-> arginine + glycine + methionine  (cytosol)

53. Metabolism (Formation/Degradation) of MetPheArg
   2 H2O + Methionyl-Phenylalanyl-Arginine <-> arginine + methionine + phenylalanine  (cytosol)

54. Metabolism (Formation/Degradation) of PheProArg
   2 H2O + Phenylalanyl-Prolyl-Arginine <-> arginine + phenylalanine + proline  (cytosol)

55. Metabolism (Formation/Degradation) of ProArgAsp
   2 H2O + Prolyl-Arginyl-Aspartate <-> arginine + aspartate + proline  (cytosol)

56. Metabolism (Formation/Degradation) of ProArgCys
   2 H2O + Prolyl-Arginyl-Cysteine <-> arginine + cysteine + proline  (cytosol)

57. Metabolism (Formation/Degradation) of ProLeuArg
   2 H2O + Prolyl-Leucyl-Arginine <-> arginine + leucine + proline  (cytosol)

58. Metabolism (Formation/Degradation) of ProProArg
   2 H2O + Prolyl-Prolyl-Arginine <-> arginine + 2 proline  (cytosol)

59. Metabolism (Formation/Degradation) of SerArgTrp
   2 H2O + Seryl-Arginyl-Tryptophan <-> arginine + serine + tryptophan  (cytosol)

60. Metabolism (Formation/Degradation) of SerCysArg
   2 H2O + Seryl-Cysteinyl-Arginine <-> arginine + cysteine + serine  (cytosol)

61. Metabolism (Formation/Degradation) of ThrArgTyr
   2 H2O + Threonyl-Arginyl-Tyrosine <-> arginine + threonine + tyrosine  (cytosol)

62. Metabolism (Formation/Degradation) of ThrIleArg
   2 H2O + Threonyl-Isoleucyl-Arginine <-> arginine + isoleucine + threonine  (cytosol)

63. Metabolism (Formation/Degradation) of ThrMetArg
   2 H2O + Threonyl-Methionyl-Arginine <-> arginine + methionine + threonine  (cytosol)

64. Metabolism (Formation/Degradation) of ThrPheArg
   2 H2O + Threonyl-Phenylalanyl-Arginine <-> arginine + phenylalanine + threonine  (cytosol)

65. Metabolism (Formation/Degradation) of ThrSerArg
   2 H2O + Threonyl-Seryl-Arginine <-> arginine + serine + threonine  (cytosol)

66. Metabolism (Formation/Degradation) of ThrThrArg
   2 H2O + Threonyl-Threonyl-Arginine <-> arginine + 2 threonine  (cytosol)

67. Metabolism (Formation/Degradation) of TrpMetArg
   2 H2O + Tryptophanyl-Methionyl-Arginine <-> arginine + methionine + tryptophan  (cytosol)

68. Metabolism (Formation/Degradation) of TyrArgGlu
   2 H2O + Tyrosyl-Arginyl-Glutamate <-> arginine + glutamate + tyrosine  (cytosol)

69. Metabolism (Formation/Degradation) of TyrArgSer
   2 H2O + Tyrosyl-Arginyl-Serine <-> arginine + serine + tyrosine  (cytosol)

70. Metabolism (Formation/Degradation) of TyrAspArg
   2 H2O + Tyrosyl-Aspartyl-Arginine <-> arginine + aspartate + tyrosine  (cytosol)

71. Metabolism (Formation/Degradation) of TyrLeuArg
   2 H2O + Tyrosyl-Leucyl-Arginine <-> arginine + leucine + tyrosine  (cytosol)

72. Metabolism (Formation/Degradation) of ValArgGly
   2 H2O + Valyl-Arginyl-Glycine <-> arginine + glycine + valine  (cytosol)

73. Metabolism (Formation/Degradation) of ValPheArg
   2 H2O + Valyl-Phenylalanyl-Arginine <-> arginine + phenylalanine + valine  (cytosol)

74. Metabolism (Formation/Degradation) of ValSerArg
   2 H2O + Valyl-Seryl-Arginine <-> arginine + serine + valine  (cytosol)

75. Metabolism (Formation/Degradation) of CysSerMet
   2 H2O + Cystyl-Seryl-Methionine <-> cysteine + methionine + serine  (cytosol)

76. Metabolism (Formation/Degradation) of AsnCysCys
   2 H2O + Asparaginyl-Cysteinyl-Cysteine <-> asparagine + 2 cysteine  (cytosol)

77. Metabolism (Formation/Degradation) of AsnMetPro
   2 H2O + Asparaginyl-Methionyl-Proline <-> asparagine + methionine + proline  (cytosol)

78. Metabolism (Formation/Degradation) of AsnPheAsp
   2 H2O + Asparaginyl-Phenylalanyl-Aspartate <-> asparagine + aspartate + phenylalanine  (cytosol)

79. Metabolism (Formation/Degradation) of AsnPheCys
   2 H2O + Asparaginyl-Phenylalanyl-Cysteine <-> asparagine + cysteine + phenylalanine  (cytosol)

80. Metabolism (Formation/Degradation) of AsnTyrGly
   2 H2O + Asparaginyl-Tyrosyl-Glycine <-> asparagine + glycine + tyrosine  (cytosol)

81. Metabolism (Formation/Degradation) of AsnTyrPhe
   2 H2O + Asparaginyl-Tyrosyl-Phenylalanine <-> asparagine + phenylalanine + tyrosine  (cytosol)

82. Metabolism (Formation/Degradation) of AsnTyrThr
   2 H2O + Asparaginyl-Tyrosyl-Threonine <-> asparagine + threonine + tyrosine  (cytosol)

83. Metabolism (Formation/Degradation) of AspAsnGlu
   2 H2O + Aspartyl-Asparaginyl-Glutamate <-> asparagine + aspartate + glutamate  (cytosol)

84. Metabolism (Formation/Degradation) of AspValAsn
   2 H2O + Aspartyl-Valyl-Asparagine <-> asparagine + aspartate + valine  (cytosol)

85. Metabolism (Formation/Degradation) of CysAsnMet
   2 H2O + Cystyl-Asparaginyl-Methionine <-> asparagine + cysteine + methionine  (cytosol)

86. Metabolism (Formation/Degradation) of CysTyrAsn
   2 H2O + Cystyl-Tyrosyl-Asparagine <-> asparagine + cysteine + tyrosine  (cytosol)

87. Metabolism (Formation/Degradation) of GlnAsnGln
   2 H2O + Glutaminyl-Asparaginyl-Glutamine <-> asparagine + 2 glutamine  (cytosol)

88. Metabolism (Formation/Degradation) of GluAsnLeu
   2 H2O + Glutaminyl-Asparaginyl-Leucine <-> asparagine + glutamate + leucine  (cytosol)

89. Metabolism (Formation/Degradation) of GlyHisAsn
   2 H2O + Glycyl-Histidyl-Asparagine <-> asparagine + glycine + histidine  (cytosol)

90. Metabolism (Formation/Degradation) of IleAsnHis
   2 H2O + Isoleucyl-Asparaginyl-Histidine <-> asparagine + histidine + isoleucine  (cytosol)

91. Metabolism (Formation/Degradation) of LeuAsnAsp
   2 H2O + Leucyl-Asparaginyl-Aspartate <-> asparagine + aspartate + leucine  (cytosol)

92. Metabolism (Formation/Degradation) of MetAsnTyr
   2 H2O + Methionyl-Asparaginyl-Tyrosine <-> asparagine + methionine + tyrosine  (cytosol)

93. Metabolism (Formation/Degradation) of PheAsnMet
   2 H2O + Phenylalanyl-Asparaginyl-Methionine <-> asparagine + methionine + phenylalanine  (cytosol)

94. Metabolism (Formation/Degradation) of PhePheAsn
   2 H2O + Phenylalanyl-Phenylalaninyl-Asparagine <-> asparagine + 2 phenylalanine  (cytosol)

95. Metabolism (Formation/Degradation) of ProAsnCys
   2 H2O + Prolyl-Asparaginyl-Cysteine <-> asparagine + cysteine + proline  (cytosol)

96. Metabolism (Formation/Degradation) of ThrAsnTyr
   2 H2O + Threonyl-Asparaginyl-Tyrosine <-> asparagine + threonine + tyrosine  (cytosol)

97. Metabolism (Formation/Degradation) of ValHisAsn
   2 H2O + Valyl-Histidyl-Asparagine <-> asparagine + histidine + valine  (cytosol)

98. Metabolism (Formation/Degradation) of AspHisCys
   2 H2O + Aspartyl-Histidyl-Cysteine <-> aspartate + cysteine + histidine  (cytosol)

99. Metabolism (Formation/Degradation) of AspGlu
   H2O + Aspartyl-Glutamate <-> aspartate + glutamate  (cytosol)

100. Metabolism (Formation/Degradation) of AspGluPro
   2 H2O + Aspartyl-Glutamyl-Proline <-> aspartate + glutamate + proline  (cytosol)

101. Metabolism (Formation/Degradation) of AspGluTrp
   2 H2O + Aspartyl-Glutamyl-Tryptophan <-> aspartate + glutamate + tryptophan  (cytosol)

102. Metabolism (Formation/Degradation) of AspHisPro
   2 H2O + Aspartyl-Histidyl-Proline <-> aspartate + histidine + proline  (cytosol)

103. Metabolism (Formation/Degradation) of AspLysGlu
   2 H2O + Aspartyl-Lysyl-Glutamate <-> aspartate + glutamate + lysine  (cytosol)

104. Metabolism (Formation/Degradation) of AspLysHis
   2 H2O + Aspartyl-Lysyl-Histidine <-> aspartate + histidine + lysine  (cytosol)

105. Metabolism (Formation/Degradation) of AspMetAsp
   2 H2O + Aspartyl-Methionyl-Aspartate <-> 2 aspartate + methionine  (cytosol)

106. Metabolism (Formation/Degradation) of AspProLys
   2 H2O + Aspartyl-Prolyl-Lysine <-> aspartate + lysine + proline  (cytosol)

107. Metabolism (Formation/Degradation) of CysAspPhe
   2 H2O + Cystyl-Aspartyl-Phenylalanine <-> aspartate + cysteine + phenylalanine  (cytosol)

108. Metabolism (Formation/Degradation) of HisAsp
   H2O + Histidyl-Aspartate <-> aspartate + histidine  (cytosol)

109. Metabolism (Formation/Degradation) of IleAsp
   H2O + Isolecyl-Aspartate <-> aspartate + isoleucine  (cytosol)

110. Metabolism (Formation/Degradation) of LeuAspLys
   2 H2O + Leucyl-Aspartyl-Lysine <-> aspartate + leucine + lysine  (cytosol)

111. Metabolism (Formation/Degradation) of PheAsp
   H2O + Phenylalanyl-Aspartate <-> aspartate + phenylalanine  (cytosol)

112. Metabolism (Formation/Degradation) of PheLeuAsp
   2 H2O + Phenylalanyl-Leucyl-Aspartate <-> aspartate + leucine + phenylalanine  (cytosol)

113. Metabolism (Formation/Degradation) of TrpAspAsp
   2 H2O + Tryptophanyl-Aspartyl-Aspartate <-> 2 aspartate + tryptophan  (cytosol)

114. Metabolism (Formation/Degradation) of TrpValAsp
   2 H2O + Tryptophanyl-Valyl-Aspartate <-> aspartate + tryptophan + valine  (cytosol)

115. Metabolism (Formation/Degradation) of TrpGlyAsp
   2 H2O + Tryptophanyl-Glycyl-Aspartate <-> aspartate + glycine + tryptophan  (cytosol)

116. Metabolism (Formation/Degradation) of GlyHisLys
   2 H2O + Glycyl-Histidyl-Lysine <-> glycine + histidine + lysine  (cytosol)

117. Metabolism (Formation/Degradation) of GlyLysCys
   2 H2O + Glycyl-Lysyl-Cysteine <-> cysteine + glycine + lysine  (cytosol)

118. Metabolism (Formation/Degradation) of CysCys
   H2O + Cystyl-Cysteine <-> 2 cysteine  (cytosol)

119. Metabolism (Formation/Degradation) of CysGlnMet
   2 H2O + Cystyl-Glutaminyl-Methionine <-> cysteine + glutamine + methionine  (cytosol)

120. Metabolism (Formation/Degradation) of CysGluHis
   2 H2O + Cystyl-Glutamyl-Histidine <-> cysteine + glutamate + histidine  (cytosol)

121. Metabolism (Formation/Degradation) of CysGluTrp
   2 H2O + Cystyl-Glutamyl-Tryptophan <-> cysteine + glutamate + tryptophan  (cytosol)

122. Metabolism (Formation/Degradation) of CysLeuThr
   2 H2O + Cystyl-Leucyl-Threonine <-> cysteine + leucine + threonine  (cytosol)

123. Metabolism (Formation/Degradation) of HisCysCys
   2 H2O + Histidyl-Cystyl-Cysteine <-> 2 cysteine + histidine  (cytosol)

124. Metabolism (Formation/Degradation) of LysCysHis
   2 H2O + Lysyl-Cysteinyl-Histidine <-> cysteine + histidine + lysine  (cytosol)

125. Metabolism (Formation/Degradation) of ProCys
   H2O + Prolyl-Cysteine <-> cysteine + proline  (cytosol)

126. Metabolism (Formation/Degradation) of TyrCysGly
   2 H2O + Tyrosyl-Cysteinyl-Glycine <-> cysteine + glycine + tyrosine  (cytosol)

127. Metabolism (Formation/Degradation) of TyrCysThr
   2 H2O + Tyrosyl-Cysteinyl-Threonine <-> cysteine + threonine + tyrosine  (cytosol)

128. Metabolism (Formation/Degradation) of GluThr
   H2O + Glutamyl-Threonine <-> glutamate + threonine  (cytosol)

129. Metabolism (Formation/Degradation) of GlnProGlu
   2 H2O + Glutaminyl-Prolyl-Glutamate <-> glutamate + glutamine + proline  (cytosol)

130. Metabolism (Formation/Degradation) of GlnTrpGlu
   2 H2O + Glutaminyl-Tryptophanyl-Glutamate <-> glutamate + glutamine + tryptophan  (cytosol)

131. Metabolism (Formation/Degradation) of GluGlu
   H2O + Glutamyl-Glutamate <-> 2 glutamate  (cytosol)

132. Metabolism (Formation/Degradation) of GluIleLys
   2 H2O + Glutamyl-Isoleucyl-Lysine <-> glutamate + isoleucine + lysine  (cytosol)

133. Metabolism (Formation/Degradation) of GluLeu
   H2O + Glutamyl-Leucine <-> glutamate + leucine  (cytosol)

134. Metabolism (Formation/Degradation) of GluMet
   H2O + Glutamyl-Methionine <-> glutamate + methionine  (cytosol)

135. Metabolism (Formation/Degradation) of GluMetHis
   2 H2O + Glutamyl-Methioninyl-Histidine <-> glutamate + histidine + methionine  (cytosol)

136. Metabolism (Formation/Degradation) of GluThrLys
   2 H2O + Glutamyl-Threonyl-Lysine <-> glutamate + lysine + threonine  (cytosol)

137. Metabolism (Formation/Degradation) of HisGlu
   H2O + Histidyl-Glutamate <-> glutamate + histidine  (cytosol)

138. Metabolism (Formation/Degradation) of HisGluGln
   2 H2O + Histidyl-Glutamyl-Glutamine <-> glutamate + glutamine + histidine  (cytosol)

139. Metabolism (Formation/Degradation) of HisLysGlu
   2 H2O + Histidyl-Lysyl-Glutamate <-> glutamate + histidine + lysine  (cytosol)

140. Metabolism (Formation/Degradation) of IleGlnGlu
   2 H2O + Isolecyl-Glutaminyl-Glutamate <-> glutamate + glutamine + isoleucine  (cytosol)

141. Metabolism (Formation/Degradation) of LysGluGlu
   2 H2O + Lysyl-Glutamyl-Glutamate <-> 2 glutamate + lysine  (cytosol)

142. Metabolism (Formation/Degradation) of ProGluLys
   2 H2O + Prolyl-Glutamatsyl-Lysine <-> glutamate + lysine + proline  (cytosol)

143. Metabolism (Formation/Degradation) of SerGlyGlu
   2 H2O + Seryl-Glycyl-Glutamate <-> glutamate + glycine + serine  (cytosol)

144. Metabolism (Formation/Degradation) of ThrGlnGlu
   2 H2O + Threonyl-Glutaminyl-Glutamate <-> glutamate + glutamine + threonine  (cytosol)

145. Metabolism (Formation/Degradation) of TrpGluGly
   2 H2O + Tryptophanyl-Glutamyl-Glycine <-> glutamate + glycine + tryptophan  (cytosol)

146. Metabolism (Formation/Degradation) of TrpGluLeu
   2 H2O + Tryptophanyl-Glutamyl-Leucine <-> glutamate + leucine + tryptophan  (cytosol)

147. Metabolism (Formation/Degradation) of TrpGluPro
   2 H2O + Tryptophanyl-Glutamyl-Proline <-> glutamate + proline + tryptophan  (cytosol)

148. Metabolism (Formation/Degradation) of TrpGluTyr
   2 H2O + Tryptophanyl-Glutamyl-Tyrosine <-> glutamate + tryptophan + tyrosine  (cytosol)

149. Metabolism (Formation/Degradation) of TrpThrGlu
   2 H2O + Tryptophanyl-Threonyl-Glutamate <-> glutamate + threonine + tryptophan  (cytosol)

150. Metabolism (Formation/Degradation) of TyrGlu
   H2O + Tyrosyl-Glutamate <-> glutamate + tyrosine  (cytosol)

151. Metabolism (Formation/Degradation) of GlnTyrLeu
   2 H2O + Glutaminyl-Tyrosyl-Leucine <-> glutamine + leucine + tyrosine  (cytosol)

152. Metabolism (Formation/Degradation) of GlnHisHis
   2 H2O + Glutaminyl-Histidyl-Histidine <-> glutamine + 2 histidine  (cytosol)

153. Metabolism (Formation/Degradation) of GlnHisLys
   2 H2O + Glutaminyl-Histidyl-Lysine <-> glutamine + histidine + lysine  (cytosol)

154. Metabolism (Formation/Degradation) of GlnLysLys
   2 H2O + Glutaminyl-Lysyl-Lysine <-> glutamine + 2 lysine  (cytosol)

155. Metabolism (Formation/Degradation) of GlnLysTrp
   2 H2O + Glutaminyl-Lysyl-Tryptophan <-> glutamine + lysine + tryptophan  (cytosol)

156. Metabolism (Formation/Degradation) of HisMetGln
   2 H2O + Histidyl-Methionyl-Glutamine <-> glutamine + histidine + methionine  (cytosol)

157. Metabolism (Formation/Degradation) of LysGlnPhe
   2 H2O + Lysyl-Glutaminyl-Phenylalanine <-> glutamine + lysine + phenylalanine  (cytosol)

158. Metabolism (Formation/Degradation) of MetGlnTyr
   2 H2O + Methionyl-Glutaminyl-Tyrosine <-> glutamine + methionine + tyrosine  (cytosol)

159. Metabolism (Formation/Degradation) of PheGlnPhe
   2 H2O + Phenylalanyl-Glutaminyl-Phenylalanine <-> glutamine + 2 phenylalanine  (cytosol)

160. Metabolism (Formation/Degradation) of PheTyrGln
   2 H2O + Phenylalanyl-Tyrosinyl-Glutamine <-> glutamine + phenylalanine + tyrosine  (cytosol)

161. Metabolism (Formation/Degradation) of ProGlnPro
   2 H2O + Prolyl-Glutaminyl-Proline <-> glutamine + 2 proline  (cytosol)

162. Metabolism (Formation/Degradation) of ProValGln
   2 H2O + Prolyl-Valyl-Glutamine <-> glutamine + proline + valine  (cytosol)

163. Metabolism (Formation/Degradation) of ThrGlnTyr
   2 H2O + Threonyl-Glutaminyl-Tyrosine <-> glutamine + threonine + tyrosine  (cytosol)

164. Metabolism (Formation/Degradation) of TrpGlnGln
   2 H2O + Tryptophanyl-Glutaminyl-Glutamine <-> 2 glutamine + tryptophan  (cytosol)

165. Metabolism (Formation/Degradation) of TrpTyrGln
   2 H2O + Tryptophanyl-Tyrosyl-Glutamine <-> glutamine + tryptophan + tyrosine  (cytosol)

166. Metabolism (Formation/Degradation) of HisTrpHis
   2 H2O + Histidyl-Tryptophanyl-Histidine <-> 2 histidine + tryptophan  (cytosol)

167. Metabolism (Formation/Degradation) of GlyValHis
   2 H2O + Glycyl-Valyl-Histidine <-> glycine + histidine + valine  (cytosol)

168. Metabolism (Formation/Degradation) of GlyLysPhe
   2 H2O + Glycyl-Lysyl-Phenylalanine <-> glycine + lysine + phenylalanine  (cytosol)

169. Metabolism (Formation/Degradation) of GlyTyrLys
   2 H2O + Glycyl-Tyrosyl-Lysine <-> glycine + lysine + tyrosine  (cytosol)

170. Metabolism (Formation/Degradation) of HisGlyLys
   2 H2O + Histidyl-Lysyl-Lysine <-> glycine + histidine + lysine  (cytosol)

171. Metabolism (Formation/Degradation) of TrpGlyVal
   2 H2O + Tryptophanyl-Glycyl-Valine <-> glycine + tryptophan + valine  (cytosol)

172. Metabolism (Formation/Degradation) of IleTrpTyr
   2 H2O + Isolecyl-Tryptophanyl-Tyrosine <-> isoleucine + tryptophan + tyrosine  (cytosol)

173. Metabolism (Formation/Degradation) of HisLysIle
   2 H2O + Histidyl-Lysyl-Isoleucine <-> histidine + isoleucine + lysine  (cytosol)

174. Metabolism (Formation/Degradation) of HisHisLys
   2 H2O + Histidyl-Histidyl-Lysine <-> 2 histidine + lysine  (cytosol)

175. Metabolism (Formation/Degradation) of HisLysThr
   2 H2O + Histidyl-Lysyl-Threonine <-> histidine + lysine + threonine  (cytosol)

176. Metabolism (Formation/Degradation) of HisLysVal
   2 H2O + Histidyl-Lysyl-Valine <-> histidine + lysine + valine  (cytosol)

177. Metabolism (Formation/Degradation) of HisMet
   H2O + Histidyl-Methionine <-> histidine + methionine  (cytosol)

178. Metabolism (Formation/Degradation) of HisProLys
   2 H2O + Histidyl-Prolyl-Lysine <-> histidine + lysine + proline  (cytosol)

179. Metabolism (Formation/Degradation) of MetHisLys
   2 H2O + Methionyl-Histidyl-Lysine <-> histidine + lysine + methionine  (cytosol)

180. Metabolism (Formation/Degradation) of PheLeuHis
   2 H2O + Phenylalanyl-Leucyl-Histidine <-> histidine + leucine + phenylalanine  (cytosol)

181. Metabolism (Formation/Degradation) of ProHis
   H2O + Prolyl-Histidine <-> histidine + proline  (cytosol)

182. Metabolism (Formation/Degradation) of ProHisTyr
   2 H2O + Prolyl-Histidyl-Tyrosine <-> H+ + histidine + proline + tyrosine  (cytosol)

183. Metabolism (Formation/Degradation) of SerLysHis
   2 H2O + Seryl-Lysyl-Histidine <-> histidine + lysine + serine  (cytosol)

184. Metabolism (Formation/Degradation) of SerTrpHis
   2 H2O + Seryl-Tryptophanyl-Histidine <-> histidine + serine + tryptophan  (cytosol)

185. Metabolism (Formation/Degradation) of ThrHisHis
   2 H2O + Threonyl-Histidinyl-Histidine <-> 2 histidine + threonine  (cytosol)

186. Metabolism (Formation/Degradation) of TrpHisMet
   2 H2O + Tryptophanyl-Histidyl-Methionine <-> histidine + methionine + tryptophan  (cytosol)

187. Metabolism (Formation/Degradation) of MetMetIle
   2 H2O + Methionyl-Methionyl-Isoleucine <-> isoleucine + 2 methionine  (cytosol)

188. Metabolism (Formation/Degradation) of IleProLys
   2 H2O + Isolecyl-Prolyl-Lysine <-> isoleucine + lysine + proline  (cytosol)

189. Metabolism (Formation/Degradation) of LysPheIle
   2 H2O + Lysyl-Phenylalanyl-Isoleucine <-> isoleucine + lysine + phenylalanine  (cytosol)

190. Metabolism (Formation/Degradation) of LysTyrIle
   2 H2O + Lysyl-Tyrosyl-Isoleucine <-> isoleucine + lysine + tyrosine  (cytosol)

191. Metabolism (Formation/Degradation) of TrpIleLys
   2 H2O + Tryptophanyl-Isoleucyl-Lysine <-> isoleucine + lysine + tryptophan  (cytosol)

192. Metabolism (Formation/Degradation) of TrpIleTrp
   2 H2O + Tryptophanyl-Isoleucyl-Tryptophan <-> isoleucine + 2 tryptophan  (cytosol)

193. Metabolism (Formation/Degradation) of TrpThrIle
   2 H2O + Tryptophanyl-Threonyl-Isoleucine <-> isoleucine + threonine + tryptophan  (cytosol)

194. Metabolism (Formation/Degradation) of PhePheThr
   2 H2O + Phenylalanyl-Phenylalaninyl-Threonine <-> 2 phenylalanine + threonine  (cytosol)

195. Metabolism (Formation/Degradation) of LysValPhe
   2 H2O + Lysyl-Valyl-Phenylalanine <-> lysine + phenylalanine + valine  (cytosol)

196. Metabolism (Formation/Degradation) of LysLysLys
   2 H2O + Lysyl-Lysyl-Lysine <-> 3 lysine  (cytosol)

197. Metabolism (Formation/Degradation) of LysValTrp
   2 H2O + Lysyl-Valyl-Tryptophan <-> lysine + tryptophan + valine  (cytosol)

198. Metabolism (Formation/Degradation) of PheLysPro
   2 H2O + Phenylalanyl-Lysyl-Proline <-> lysine + phenylalanine + proline  (cytosol)

199. Metabolism (Formation/Degradation) of PheThrLys
   2 H2O + Phenylalanyl-Threonyl-Lysine <-> lysine + phenylalanine + threonine  (cytosol)

200. Metabolism (Formation/Degradation) of PheTyrLys
   2 H2O + Phenylalanyl-Tyrosinyl-Lysine <-> lysine + phenylalanine + tyrosine  (cytosol)

201. Metabolism (Formation/Degradation) of ProLysPro
   2 H2O + Prolyl-Lysyl-Proline <-> lysine + 2 proline  (cytosol)

202. Metabolism (Formation/Degradation) of ProTrpLys
   2 H2O + Prolyl-Tryptophanyl-Lysine <-> lysine + proline + tryptophan  (cytosol)

203. Metabolism (Formation/Degradation) of SerPheLys
   2 H2O + Seryl-Phenylalanyl-Lysine <-> lysine + phenylalanine + serine  (cytosol)

204. Metabolism (Formation/Degradation) of TrpLys
   H2O + Tryptophanyl-Lysine <-> lysine + tryptophan  (cytosol)

205. Metabolism (Formation/Degradation) of ValLysTyr
   2 H2O + Valyl-Lysyl-Tyrosine <-> lysine + tyrosine + valine  (cytosol)

206. Metabolism (Formation/Degradation) of LeuTyrTyr
   2 H2O + Leucyl-Tyrosyl-Tyrosine <-> leucine + 2 tyrosine  (cytosol)

207. Metabolism (Formation/Degradation) of LeuLeuTrp
   2 H2O + Leucyl-Leucyl-Tryptophan <-> 2 leucine + tryptophan  (cytosol)

208. Metabolism (Formation/Degradation) of LeuPro
   H2O + Leucyl-Proline <-> leucine + proline  (cytosol)

209. Metabolism (Formation/Degradation) of LeuSerTrp
   2 H2O + Leucyl-Seryl-Tryptophan <-> leucine + serine + tryptophan  (cytosol)

210. Metabolism (Formation/Degradation) of LeuTrp
   H2O + Leucyl-Tryptophan <-> leucine + tryptophan  (cytosol)

211. Metabolism (Formation/Degradation) of LeuVal
   H2O + Leucyl-Valine <-> leucine + valine  (cytosol)

212. Metabolism (Formation/Degradation) of PheLeu
   H2O + Phenylalanyl-Leucine <-> leucine + phenylalanine  (cytosol)

213. Metabolism (Formation/Degradation) of PheTrpLeu
   2 H2O + Phenylalanyl-Tryptophanyl-Leucine <-> leucine + phenylalanine + tryptophan  (cytosol)

214. Metabolism (Formation/Degradation) of TrpLeuVal
   2 H2O + Tryptophanyl-Leucyl-Valine <-> leucine + tryptophan + valine  (cytosol)

215. Metabolism (Formation/Degradation) of TrpProLeu
   2 H2O + Tryptophanyl-Prolyl-Leucine <-> leucine + proline + tryptophan  (cytosol)

216. Metabolism (Formation/Degradation) of ValLeuPhe
   2 H2O + Valyl-Leucyl-Phenylalanine <-> leucine + phenylalanine + valine  (cytosol)

217. Metabolism (Formation/Degradation) of MetTrpPhe
   2 H2O + Methionyl-Tryptophanyl-Phenylalanine <-> methionine + phenylalanine + tryptophan  (cytosol)

218. Metabolism (Formation/Degradation) of ThrTyrMet
   2 H2O + Threonyl-Tyrosyl-Methionine <-> methionine + threonine + tyrosine  (cytosol)

219. Metabolism (Formation/Degradation) of TrpMetVal
   2 H2O + Tryptophanyl-Methionyl-Valine <-> methionine + tryptophan + valine  (cytosol)

220. Metabolism (Formation/Degradation) of TyrValMet
   2 H2O + Tyrosyl-Valyl-Methionine <-> methionine + tyrosine + valine  (cytosol)

221. Metabolism (Formation/Degradation) of PheTyr
   H2O + Phenylalanyl-Tyrosine <-> phenylalanine + tyrosine  (cytosol)

222. Metabolism (Formation/Degradation) of PhePhe
   H2O + Phenylalanyl-Phenylalanine <-> 2 phenylalanine  (cytosol)

223. Metabolism (Formation/Degradation) of PheSerTrp
   2 H2O + Phenylalanyl-Seryl-Tryptophan <-> phenylalanine + serine + tryptophan  (cytosol)

224. Metabolism (Formation/Degradation) of ProPhe
   H2O + Prolyl-Phenylalanine <-> phenylalanine + proline  (cytosol)

225. Metabolism (Formation/Degradation) of TrpPhe
   H2O + Tryptophanyl-Phenylalanine <-> phenylalanine + tryptophan  (cytosol)

226. Metabolism (Formation/Degradation) of TyrPheTyr
   2 H2O + Tyrosyl-Phenylalanyl-Tyrosine <-> phenylalanine + 2 tyrosine  (cytosol)

227. Metabolism (Formation/Degradation) of TyrTrpPhe
   2 H2O + Tyrosyl-Tryptophanyl-Phenylalanine <-> phenylalanine + tryptophan + tyrosine  (cytosol)

228. Metabolism (Formation/Degradation) of ValTrpPhe
   2 H2O + Valyl-Tryptophanyl-Phenylalanine <-> phenylalanine + tryptophan + valine  (cytosol)

229. Metabolism (Formation/Degradation) of ProTrpThr
   2 H2O + Prolyl-Tryptophanyl-Threonine <-> proline + threonine + tryptophan  (cytosol)

230. Metabolism (Formation/Degradation) of ProProPro
   2 H2O + Prolyl-Prolyl-Proline <-> 3 proline  (cytosol)

231. Metabolism (Formation/Degradation) of TrpProVal
   2 H2O + Tryptophanyl-Prolyl-Valine <-> proline + tryptophan + valine  (cytosol)

232. Metabolism (Formation/Degradation) of ValProTrp
   2 H2O + Valyl-Prolyl-Tryptophan <-> proline + tryptophan + valine  (cytosol)

233. Metabolism (Formation/Degradation) of TrpGlyLeu
   tryptophan + Glycylleucine <-> H2O + Tryptophanyl-Glycyl-Leucine  (cytosol)

234. Metabolism (Formation/Degradation) of TrpGlyPhe
   tryptophan + Glycyl-Phenylalanine <-> H2O + Tryptophanyl-Glycyl-Phenylalanine  (cytosol)

235. Metabolism (Formation/Degradation) of TrpProGly
   tryptophan + L-Prolinylglycine <-> H+ + H2O + Tryptophanyl-Prolyl-Glycine  (cytosol)

236. Metabolism (Formation/Degradation) of TrpSerTyr
   2 H2O + Tryptophanyl-Seryl-Tyrosine <-> serine + tryptophan + tyrosine  (cytosol)

237. Metabolism (Formation/Degradation) of TrpThrTyr
   2 H2O + Tryptophanyl-Threonyl-Tyrosine <-> threonine + tryptophan + tyrosine  (cytosol)

238. Metabolism (Formation/Degradation) of TyrThr
   H2O + Tyrosyl-Threonine <-> threonine + tyrosine  (cytosol)

239. Metabolism (Formation/Degradation) of TrpTyrTyr
   2 H2O + Tryptophanyl-Tyrosyl-Tyrosine <-> tryptophan + 2 tyrosine  (cytosol)

240. Metabolism (Formation/Degradation) of ValTrpVal
   2 H2O + Valyl-Tryptophanyl-Valine <-> tryptophan + 2 valine  (cytosol)

241. Metabolism (Formation/Degradation) of ValVal
   H2O + Valyl-Valine <-> 2 valine  (cytosol)

242. Metabolism (Formation/Degradation) of TyrTyr
   H2O + Tyrosyl-Tyrosine <-> 2 tyrosine  (cytosol)